RHEA:52372: 17beta-estradiol + 3'-phosphoadenylyl sulfate = 17beta-estradiol 3-sulfate + adenosine 3',5'-bisphosphate + H(+)

Left side:
- 17beta-estradiol [17β-estradiol]: CHEBI:16469; formula C18H24O2, charge 0; SMILES C[C@]12CC[C@@H]3c4ccc(O)cc4CC[C@H]3[C@@H]1CC[C@@H]2O
- 3'-phosphoadenylyl sulfate [3'-phosphonato-5'-adenylyl sulfate(4−)]: CHEBI:58339; formula C10H11N5O13P2S, charge -4; SMILES Nc1ncnc2c1ncn2[C@@H]1O[C@H](COP(=O)([O-])OS(=O)(=O)[O-])[C@@H](OP(=O)([O-])[O-])[C@H]1O
Right side:
- 17beta-estradiol 3-sulfate [17β-estradiol 3-sulfate(1−)]: CHEBI:136582; formula C18H23O5S, charge -1; SMILES C[C@]12CC[C@@H]3c4ccc(OS(=O)(=O)[O-])cc4CC[C@H]3[C@@H]1CC[C@@H]2O
- adenosine 3',5'-bisphosphate [adenosine 3',5'-bismonophosphate(4−)]: CHEBI:58343; formula C10H11N5O10P2, charge -4; SMILES Nc1ncnc2c1ncn2[C@@H]1O[C@H](COP(=O)([O-])[O-])[C@@H](OP(=O)([O-])[O-])[C@H]1O
- H(+) [hydron]: CHEBI:15378; formula H, charge 1; SMILES [H+]
Reaction SMILES (left to right): [H][C@@]12CCC3=CC(O)=CC=C3[C@@]1([H])CC[C@]1(C)[C@@H](O)CC[C@@]21[H].NC1=NC=NC2=C1N=CN2[C@@H]1O[C@H](COP(=O)([O-])OS(=O)(=O)[O-])[C@@H](OP(=O)([O-])[O-])[C@H]1O>>[H][C@@]12CCC3=CC(OS(=O)(=O)[O-])=CC=C3[C@@]1([H])CC[C@]1(C)[C@@H](O)CC[C@@]21[H].NC1=NC=NC2=C1N=CN2[C@@H]1O[C@H](COP(=O)([O-])[O-])[C@@H](OP(=O)([O-])[O-])[C@H]1O.[H+]
Status: approved, chemically balanced.
Gene Ontology function: GO:0050294 steroid sulfotransferase activity
Cross-references: Reactome R-HSA-176521.4; KEGG R00535
Specific form of: a phenolic steroid + 3'-phosphoadenylyl sulfate = a phenolic steroid 3-O-sulfate + adenosine 3',5'-bisphosphate + H(+) (RHEA:68460)

Enzymes curated in Swiss-Prot (13 proteins, 7 organisms):
- Bos taurus (Bovine): SULT1E1, Sulfotransferase 1E1 (P19217; physiological direction left-to-right; experimental; PMID:1900200); SULT1A1, Sulfotransferase 1A1 (P50227; physiological direction left-to-right; by similarity)
- Canis lupus familiaris (Dog) (Canis familiaris): SULT1A1, Sulfotransferase 1A1 (Q29476; physiological direction left-to-right; experimental; PMID:12054462)
- Cavia porcellus (Guinea pig): SULT1E1, Sulfotransferase 1E1 (P49887; physiological direction left-to-right; experimental; PMID:1406700)
- Homo sapiens (Human): SULT1C4, Sulfotransferase 1C4 (O75897; physiological direction left-to-right; experimental; PMID:28222028); SULT1E1, Sulfotransferase 1E1 (P49888; physiological direction left-to-right; experimental; PMID:11006110, PMID:7779757); SULT1A1, Sulfotransferase 1A1 (P50225; physiological direction left-to-right; experimental; PMID:16221673)
- Macaca fascicularis (Crab-eating macaque) (Cynomolgus monkey): SULT1C4, Sulfotransferase 1C4 (A0A2K5X3B6; physiological direction left-to-right; experimental; PMID:31100221); SULT1A1, Sulfotransferase 1A1 (P52846; physiological direction left-to-right; by similarity)
- Mus musculus (Mouse): Sult1e1, Sulfotransferase 1E1 (P49891; physiological direction left-to-right; experimental; PMID:9765259); Sult1a1, Sulfotransferase 1A1 (P52840; physiological direction left-to-right; by similarity)
- Rattus norvegicus (Rat): Sult1a1, Sulfotransferase 1A1 (P17988; physiological direction left-to-right; by similarity); Sult1e1, Sulfotransferase 1E1 (P52844; physiological direction left-to-right; by similarity)

Literature: PMID:16221673, PMID:7779757
